Epstein-Barr BILF1 inhibition of NLRP3 inflammasome via MAVS UFMylation (Human-EBV)
GO-CAM causal activity model. Organism: Homo sapiens, Human herpesvirus 4 strain B95-8.

Activities:
1. protein-macromolecule adaptor activity, enabled by BILF1 [PMID 37311461]
   input: MAVS [PMID 37311461]; UFM1 [PMID 37311461]
   occurs in: mitochondrial outer membrane [PMID 37311461]
   part of: negative regulation of NLRP3 inflammasome complex assembly [PMID 37311461]
   provides input for step 2 (UFL1 UFM1 ligase activity) [PMID 37311461]

2. UFM1 ligase activity, enabled by UFL1 [PMID 20018847]
   input: MAVS [PMID 37311461]
   occurs in: mitochondrial outer membrane [PMID 20164180]
   part of: regulation of protein localization [PMID 20531390]
   directly negatively regulates (-) step 3 (MAVS molecular condensate scaffold activity) [PMID 20018847]

3. molecular condensate scaffold activity, enabled by MAVS [PMID 27992402]
   occurs in: mitochondrion [PMID 16127453]
   part of: antiviral innate immune response [PMID 27992402]
   directly positively regulates (+) step 4 (NLRP3 molecular condensate scaffold activity) [PMID 27992402]

4. molecular condensate scaffold activity, enabled by NLRP3 [PMID 35114687]
   input: PYCARD [PMID 21880711]
   occurs in: mitochondrion [PMID 23582325]
   part of: NLRP3 inflammasome complex assembly [PMID 35114687]

Gene products: BILF1, MAVS, NLRP3, PYCARD, UFL1, UFM1